One subsystem of iECIAI39_1322, a genome-scale metabolic model of Escherichia coli IAI39: 16 reactions and 15 genes.

reaction | equation | compartment | EC | gene rule | PMID
Dihydroxy-acid dehydratase (2,3-dihydroxy-3-methylbutanoate) | (R)-2,3-Dihydroxy-3-methylbutanoate → 3-Methyl-2-oxobutanoate + H2O | cytosol | 4.2.1.9 | ilvD [ECIAI39_3015] | -
2-isopropylmalate synthase | 3-Methyl-2-oxobutanoate + Acetyl-CoA + H2O → 3-Carboxy-3-hydroxy-4-methylpentanoate + CoA + H+ | cytosol | 2.3.3.13 | leuA [ECIAI39_0079] | -
2-isopropylmalate hydratase | 2-Isopropylmaleate + H2O ⇌ 3-Carboxy-3-hydroxy-4-methylpentanoate | cytosol | 4.2.1.33 | leuD [ECIAI39_0076] and leuC [ECIAI39_0077] | -
Valine transaminase | 2-Oxoglutarate + L-Valine ⇌ 3-Methyl-2-oxobutanoate + L-Glutamate | cytosol | 2.6.1.42, 2.6.1.6 | ilvE [ECIAI39_3016] | -
Valine-pyruvate aminotransferase | 3-Methyl-2-oxobutanoate + L-Alanine ⇌ Pyruvate + L-Valine | cytosol | 2.6.1.66 | avtA [ECIAI39_4084] | -
2-aceto-2-hydroxybutanoate synthase | 2-Oxobutanoate + H+ + Pyruvate → (S)-2-Aceto-2-hydroxybutanoate + CO2 | cytosol | 2.2.1.6 | (ilvN [ECIAI39_4272] and ilvB [ECIAI39_4273]) or (ilvI [ECIAI39_0081] and ilvH [ECIAI39_0082]) | -
Ketol-acid reductoisomerase (2-Acetolactate) | (S)-2-Aceto-2-hydroxybutanoate + H+ + NADPH ⇌ (R)-2,3-Dihydroxy-3-methylpentanoate + NADP+ | cytosol | 1.1.1.86 | ilvC [ECIAI39_3012] | -
Dihydroxy-acid dehydratase (2,3-dihydroxy-3-methylpentanoate) | (R)-2,3-Dihydroxy-3-methylpentanoate → (S)-3-Methyl-2-oxopentanoate + H2O | cytosol | 4.2.1.9 | ilvD [ECIAI39_3015] | -
Isoleucine transaminase | 2-Oxoglutarate + L-Isoleucine ⇌ (S)-3-Methyl-2-oxopentanoate + L-Glutamate | cytosol | 2.6.1.42 | ilvE [ECIAI39_3016] | -
Leucine transaminase (irreversible) | 4-Methyl-2-oxopentanoate + L-Glutamate → 2-Oxoglutarate + L-Leucine | cytosol | 2.6.1.42, 2.6.1.6, 2.6.1.67 | ilvE [ECIAI39_3016] or tyrB [ECIAI39_4474] | -
Acetolactate synthase | H+ + 2 Pyruvate → (S)-2-Acetolactate + CO2 | cytosol | 2.2.1.6 | (ilvN [ECIAI39_4272] and ilvB [ECIAI39_4273]) or (ilvI [ECIAI39_0081] and ilvH [ECIAI39_0082]) | -
Ketol-acid reductoisomerase (2,3-dihydroxy-3-methylbutanoate) | (R)-2,3-Dihydroxy-3-methylbutanoate + NADP+ ⇌ (S)-2-Acetolactate + H+ + NADPH | cytosol | 1.1.1.86, 1.1.1.383 | ilvC [ECIAI39_3012] | -
3-isopropylmalate dehydrogenase | 3-Carboxy-2-hydroxy-4-methylpentanoate + NAD+ → 3-Carboxy-4-methyl-2-oxopentanoate + H+ + NADH | cytosol | 1.1.1.85 | leuB [ECIAI39_0078] | -
2-Oxo-4-methyl-3-carboxypentanoate decarboxylation | 3-Carboxy-4-methyl-2-oxopentanoate + H+ → 4-Methyl-2-oxopentanoate + CO2 | cytosol | 1.1.1.85 | none (spontaneous) | -
3-isopropylmalate dehydratase | 3-Carboxy-2-hydroxy-4-methylpentanoate ⇌ 2-Isopropylmaleate + H2O | cytosol | 4.2.1.33 | leuD [ECIAI39_0076] and leuC [ECIAI39_0077] | -
L-threonine deaminase | L-Threonine → 2-Oxobutanoate + Ammonium | cytosol | 4.3.1.19 | tdcB [ECIAI39_3618] or ilvA [ECIAI39_3014] | -

Subsystem: Valine, Leucine, and Isoleucine Metabolism